Organism: Homo sapiens

Regulation collected from pathway and interaction resources:
1. TNFRSF13B (Tumor necrosis factor receptor superfamily member 13B) inhibits [this gene product] [DIP, HINT, HPRD, IntAct, Lit-BM-17, SPIKE, Wang; PMID 10956646, 10801128, 10880535, 17145710]
2. IL1R2 (Interleukin-1 receptor type 2) acts on [this gene product] [Cellinker, Wojtowicz2020; PMID 32822567]
3. Signalling regulators without a cited paper, each activates [this gene product]: IFNG [Wang]
4. NFKB1 complex induces transcription of [this gene product] [CytReg, ExTRI, TRRUST; PMID 16497967, 17567982, 17869641, 17900530, 19258594, 20950605]
5. NFKB1+NFKB2 complex induces transcription of [this gene product] [CytReg, ExTRI, TRRUST; PMID 16497967, 17567982, 17869641, 17900530, 19258594, 20950605]
6. NFKB1+REL complex induces transcription of [this gene product] [CytReg, ExTRI, TRRUST; PMID 16497967, 17567982, 17869641, 17900530, 19258594, 20950605]
7. NFKB1+RELA complex induces transcription of [this gene product] [CytReg, ExTRI, TRRUST; PMID 16497967, 17567982, 17869641, 17900530, 19258594, 20950605]
8. NFKB1+RELB complex induces transcription of [this gene product] [CytReg, ExTRI, TRRUST; PMID 16497967, 17567982, 17869641, 17900530, 19258594, 20950605]
9. NFKB2 complex induces transcription of [this gene product] [CytReg, ExTRI, TRRUST; PMID 16497967, 17567982, 17869641, 17900530, 19258594, 20950605]
10. NFKB2+REL complex induces transcription of [this gene product] [CytReg, ExTRI, TRRUST; PMID 16497967, 17567982, 17869641, 17900530, 19258594, 20950605]
11. NFKB2+RELA complex induces transcription of [this gene product] [CytReg, ExTRI, TRRUST; PMID 16497967, 17567982, 17869641, 17900530, 19258594, 20950605]
12. NFKB2+RELB complex induces transcription of [this gene product] [CytReg, ExTRI, TRRUST; PMID 16497967, 17567982, 17869641, 17900530, 19258594, 20950605]
13. REL complex induces transcription of [this gene product] [CytReg, ExTRI, TRRUST; PMID 16497967, 17567982, 17869641, 17900530, 19258594, 20950605]
14. RELA complex induces transcription of [this gene product] [CytReg, ExTRI, TRRUST; PMID 16497967, 17567982, 17869641, 17900530, 19258594, 20950605]
15. RELA+RELB complex induces transcription of [this gene product] [CytReg, ExTRI, TRRUST; PMID 16497967, 17567982, 17869641, 17900530, 19258594, 20950605]
16. RELB complex induces transcription of [this gene product] [CytReg, ExTRI, TRRUST; PMID 16497967, 17567982, 17869641, 17900530, 19258594, 20950605]
17. REL+RELA complex induces transcription of [this gene product] [CytReg, ExTRI, TRRUST; PMID 16497967, 17567982, 17869641, 17900530, 19258594, 20950605]
18. REL+RELB complex induces transcription of [this gene product] [CytReg, ExTRI, TRRUST; PMID 16497967, 17567982, 17869641, 17900530, 19258594, 20950605]
19. RELA (Transcription factor p65) induces transcription of [this gene product] [CytReg, ExTRI; PMID 16497967, 17869641, 20950605]
20. REL (Proto-oncogene c-Rel) induces transcription of [this gene product] [CytReg, GEREDB; PMID 16497967, 17567982]
21. SMAD3 (SMAD family member 3) induces transcription of [this gene product] [CytReg, ExTRI, NTNU.Curated; PMID 18334541, 22039367]
22. STAT1 (Signal transducer and activator of transcription 1-alpha/beta) induces transcription of [this gene product] [ARACNe-GTEx, CytReg, ExTRI, IntAct, TRRUST, DoRothEA confidence A; PMID 18334541, 23271704]
23. AHR (Aryl hydrocarbon receptor) induces transcription of [this gene product] [CytReg, Pavlidis2021; PMID 17900530]
24. CREB1 (Cyclic AMP-responsive element-binding protein 1) induces transcription of [this gene product] [CytReg, ExTRI, NTNU.Curated; PMID 18334541]
25. FOS (Protein c-Fos) induces transcription of [this gene product] [ExTRI, NTNU.Curated; PMID 22537850]
26. HIF1A (Hypoxia-inducible factor 1-alpha) induces transcription of [this gene product] [CytReg; PMID 28383556]
27. IRF1 (Interferon regulatory factor 1) induces transcription of [this gene product] [CytReg, ExTRI; PMID 23271704]
28. IRF8 (Interferon regulatory factor 8) induces transcription of [this gene product] [CytReg; PMID 21731497]
29. NFATC1 (Nuclear factor of activated T-cells, cytoplasmic 1) induces transcription of [this gene product] [CytReg, PAZAR, TFactS; PMID 16497967]
30. NFATC2 (Nuclear factor of activated T-cells, cytoplasmic 2) induces transcription of [this gene product] [CytReg, TFactS; PMID 16497967]
31. NFKB1 (Nuclear factor NF-kappa-B p105 subunit) induces transcription of [this gene product] [CytReg, TRRUST, DoRothEA confidence D; PMID 16497967]
32. NFKB2 (Nuclear factor NF-kappa-B p100 subunit) induces transcription of [this gene product] [CytReg; PMID 16497967]
33. RELB (Transcription factor RelB) induces transcription of [this gene product] [CytReg; PMID 17900530]
34. SMAD4 (SMAD family member 4) induces transcription of [this gene product] [CytReg, ExTRI, NTNU.Curated; PMID 18334541]
35. SMAD7 (SMAD family member 7) induces transcription of [this gene product] [CytReg, ExTRI, NTNU.Curated; PMID 18334541]
36. Small molecules without a cited paper, each acts on [this gene product]: 36462 [CancerDrugsDB]
37. Binding partners, no direction known: TNFSF13 [HPRD, InnateDB; PMID 12370363]; [this gene product] [HINT, HPRD; PMID 11827482, 11853672, 11862220, 12715002, 12721620, 12755599, 14749821, 22505257, 29572442]

Intercellular roles and location: adhesion, cell adhesion, cell surface, cell surface ligand, extracellular, intracellular, ligand, plasma membrane, secreted, transmembrane, transmembrane predicted
SIGNOR pathways: NF-KB Non Canonical

Target: TNFSF13B
Identifier: Q9Y275
Protein name: Tumor necrosis factor ligand superfamily member 13B